Geosmin (cpd15002) in ModelSEED biochemistry

formula C12H22O, charge 0, mass 182.0; SMILES C[C@H]1CCC[C@@]2(C)CCCC[C@]12O; InChIKey JLPUXFOGCDVKGO-TUAOUCFPSA-N

Synonyms: (-)-Geosmin; (-)-geosmin; (4S,4aS,8aR)-4,8a-dimethyloctahydronaphthalen-4a(2H)-ol; (4S-(4alpha,4aalpha,8abeta))-octahydro-4,8a-dimethyl-4a(2H)-naphthol; 4,8alpha-dimethyl-octahydro-naphthalen-4alpha-ol; octahydro-4alpha,8abeta-dimethyl-4aalpha(2H)-naphthol; trans-1,10-Dimethyl-trans-9-decalol; trans-1,10-dimethyl-trans-decalol

KEGG C16286; MetaCyc CPD-10158; ChEBI 46702

Formed in:
- Farnesyldiphosphate => PPi + Acetone + Geosmin (rxn12184, EC 4.2.3.-)
Consumed in:
- PPi + Acetone + Geosmin => 2 H2O + Farnesyldiphosphate (rxn14255, EC 4.2.3.-)
- Acetone + Geosmin => H2O + Germacradienol (rxn16329, EC 4.1.99.16)
- Geosmin => H2O + (1S,4aS,8aS)-1,4a-dimethyl-1,2,3,4,4a,5,6,8a-octahydronaphthalene (rxn25600, EC 4.1.99.16)